Naa25: innate immunity interactions
Curated in InnateDB. Organism: Mus musculus.

Eed physically associates with Naa25 (physical association). coimmunoprecipitation, stem cell, embryo, PMID 24457600